COG tethering complex
Type: complex
Organism: Homo sapiens
Identifier: SIGNOR-C576
Members: COG7, COG2, COG1, COG3, COG8, COG4, COG5, COG6

Targets:
COG tethering complex (complex) up-regulates the activity of SNARE_complex (complex) by binding. PMID 23378023
COG tethering complex (complex) up-regulates the activity of STX11-SNAP23 SNARE complex (complex) by binding. PMID 23378023
COG tethering complex (complex) up-regulates the activity of STX11-VAMP8 SNARE complex (complex) by binding. PMID 23378023
COG tethering complex (complex) up-regulates the activity of STX17-VAMP8 SNARE complex (complex) by binding. PMID 23378023